Exchange and demand reactions in an unnamed organism
Subsystem of plata_orig_xml (BioModels MODEL2408040005), a genome-scale metabolic model of an unnamed organism. It holds 5 reactions.

Boundary reactions, cytoplasm, leaves the system: citrul.

Boundary reactions, mitochondria, both ways: proteinSS.

Boundary reactions, apicoplast, both ways: proteinSS.

Boundary reactions, cytoplasm, both ways: proteinSS.

Boundary reactions, extracellular, leaves the system: lac_L.